otogl (ZFIN:ZDB-GENE-050419-93)
GO-CAM causal activity model. Organism: Danio rerio.

Annotated activities:
- otogl acts causally upstream of or within sensory perception of sound [mutant phenotype: PMID 23122586]
- otogl acts causally upstream of or within otolith morphogenesis [mutant phenotype: PMID 23122586]
- otogl acts causally upstream of or within semicircular canal morphogenesis [mutant phenotype: PMID 23122586]